ModelSEED model template for fungi. Each reaction is followed by the functional roles that bring it into a model.

NADP + Ethanol <=> NADPH + H+ + Acetaldehyde (rxn00536; conditional)
  requires: alcohol dehydrogenase (NADP+) (EC 1.1.1.2) OR alcohol dehydrogenase [NAD(P)+] (EC 1.1.1.71)
2-Hydroxyethyl-ThPP => TPP + Acetaldehyde (rxn00544; conditional)
  requires: Pyruvate decarboxylase (EC 4.1.1.1) OR pyruvate decarboxylase (EC 4.1.1.1)
NAD + Ethanol <=> NADH + H+ + Acetaldehyde (rxn00543; conditional)
  requires: Alcohol dehydrogenase (EC 1.1.1.1) OR alcohol dehydrogenase (EC 1.1.1.1) OR alcohol dehydrogenase [NAD(P)+] (EC 1.1.1.71)
Pyrroloquinoline-quinone + Ethanol <=> Acetaldehyde + PQQH2 (rxn03517; conditional)
  requires: alcohol dehydrogenase (cytochrome c) (EC 1.1.2.8)
Glyceraldehyde3-phosphate <=> Glycerone-phosphate (rxn00747; conditional)
  requires: Glyceraldehyde-3-phosphate ketol-isomerase (EC 5.3.1.1) OR Triosephosphate isomerase (EC 5.3.1.1)
H2O + NADP + Glyceraldehyde3-phosphate => NADPH + 2 H+ + 3-Phosphoglycerate (rxn00779; conditional)
  requires: Non-phosphorylating glyceraldehyde-3-phosphate dehydrogenase (NADP) (EC 1.2.1.9) OR glyceraldehyde-3-phosphate dehydrogenase (NADP+) (EC 1.2.1.9)
ATP + 3-Phosphoglycerate <=> ADP + 1,3-Bisphospho-D-glycerate (rxn01100; conditional)
  requires: Phosphoglycerate kinase (EC 2.7.2.3)
1,3-Bisphospho-D-glycerate <=> H+ + DPG (rxn01216; conditional)
  requires: bisphosphoglycerate mutase (EC 5.4.2.4)
H2O + DPG <=> Phosphate + 3-Phosphoglycerate (rxn01104; conditional)
NAD + Phosphate + Glyceraldehyde3-phosphate <=> NADH + H+ + 1,3-Bisphospho-D-glycerate (rxn00781; conditional)
  requires: NAD-dependent glyceraldehyde-3-phosphate dehydrogenase (EC 1.2.1.12) OR NAD(P)-dependent glyceraldehyde 3-phosphate dehydrogenase archaeal (EC 1.2.1.59)
NADPH + H+ + 1,3-Bisphospho-D-glycerate => NADP + Phosphate + Glyceraldehyde3-phosphate (rxn00782; conditional)
  requires: NAD(P)-dependent glyceraldehyde 3-phosphate dehydrogenase archaeal (EC 1.2.1.59) OR NADPH-dependent glyceraldehyde-3-phosphate dehydrogenase (EC 1.2.1.13)
D-Glucose <=> beta-D-Glucose (rxn01171; conditional)
  requires: Aldose 1-epimerase (EC 5.1.3.3)
ATP + beta-D-Glucose <=> ADP + H+ + beta-D-Glucose 6-phosphate (rxn01169; conditional)
  requires: Glucokinase (EC 2.7.1.2) OR Hexokinase (EC 2.7.1.1)
beta-D-Glucose 6-phosphate <=> D-fructose-6-phosphate (rxn02380; conditional)
  requires: Glucose-6-phosphate isomerase (EC 5.3.1.9) OR Glucose-6-phosphate isomerase, archaeal II (EC 5.3.1.9)
D-glucose-6-phosphate <=> beta-D-Glucose 6-phosphate (rxn01977; conditional)
  requires: Glucose-6-phosphate isomerase (EC 5.3.1.9)
H2O + Arbutin-6P => Quinol + beta-D-Glucose 6-phosphate (rxn03481; conditional)
  requires: 6-phospho-beta-glucosidase ascB (EC 3.2.1.86) OR 6-phospho-beta-glucosidase (EC 3.2.1.86)
Salicin + Protein N-pros-phosphohistidine <=> Salicin-6P + Protein histidine (rxn06678; conditional)
Ursin + Protein N-pros-phosphohistidine <=> Arbutin-6P + Protein histidine (rxn06860; conditional)
H2O + Glyceraldehyde3-phosphate + Oxidizedferredoxin <=> 3 H+ + 3-Phosphoglycerate + Reducedferredoxin (rxn07191; conditional)
  requires: Glyceraldehyde-3-phosphate: ferredoxin oxidoreductase (EC 1.2.7.6)
H2O + Salicin-6P => beta-D-Glucose 6-phosphate + Saligenin (rxn03482; conditional)
  requires: 6-phospho-beta-glucosidase ascB (EC 3.2.1.86) OR 6-phospho-beta-glucosidase (EC 3.2.1.86)

These steps belong to the pathway Glycolysis / Gluconeogenesis.